A KEGG ortholog group

This ortholog is lysine exporter.
KEGG ortholog K28370
Symbol: lysO

## Genes in model organisms
- Escherichia coli K-12 MG1655: lysO
